Relations of Homo sapiens KHSRP in Comparative Toxicogenomics Database, through Pathway Commons
Gene-to-gene relations here were derived automatically, often by joining two papers through a shared chemical. They need not mean that one gene acts on the other.

KHSRP changes the state of CXCL8 [PMID 25352548]; NOS2 [PMID 25352548]; TNF [PMID 25352548].
KHSRP controls expression of CXCL8 [PMID 2663993, 2664463, 3260265, 8234276, 8413215, 8413306 and 10 more]; NOS2 [PMID 25352548]; TNF [PMID 25352548].
KHSRP has its expression controlled by FGF2 [PMID 37664457]; NAT10 [PMID 35877022]; NOG [PMID 27188386].
KHSRP has its state changed by OGA.
KHSRP is affected by 2,2',4,4'-Tetrabromodiphenyl ether [PMID 31675489]; 2,4,6-tribromophenol [PMID 31675489]; 2,4-dibromophenyl 2,4,6-tribromophenyl ether [PMID 31675489]; 2-amino-14,16-dimethyloctadecan-3-ol [PMID 32044396]; 3',5'-cyclic UMP; 3,3',5,5'-tetrabromobisphenol A [PMID 31675489]; 4,4'-sulfonyldiphenol [PMID 34186270]; Arsenic [PMID 24525453]; Delta(9)-tetrahydrocannabinol [PMID 18454173, 29691375]; FR900359 [PMID 37730182]; Resveratrol [PMID 25352548]; aristolochic acid A [PMID 33212167]; artenimol; benzo[a]pyrene [PMID 27901495, 33278487]; benzo[a]pyrene diol epoxide I [PMID 19150397]; benzo[e]pyrene [PMID 30157460]; bisphenol A [PMID 33670352, 34947998, 37581432]; bisphenol F [PMID 34186270]; caffeine [PMID 31195006, 35688186]; cisplatin [PMID 20540955]; coumarin [PMID 35688186]; cyclosporin A [PMID 21163907]; decabromodiphenyl ether [PMID 31675489]; diazinon [PMID 22964155]; dicrotophos [PMID 28302478].
KHSRP is affected by disodium selenite [PMID 18175754]; dorsomorphin [PMID 27188386]; doxorubicin [PMID 16404146, 29385562, 29803840]; enzyme inhibitor [PMID 23301498]; ivermectin [PMID 32959892]; lead(0) [PMID 19921347]; methapyrilene [PMID 30157460]; methylmercury chloride [PMID 23103053, 23179753, 26272509, 27188386]; perfluorooctanoic acid [PMID 26879310]; quercetin [PMID 14750173]; ribonucleotide; sodium arsenite [PMID 34032870]; valproic acid [PMID 23179753].
KHSRP is in a complex with CXCL8; EXOSC10; NOS2; TNF.